MAPK3: innate immunity interactions
Curated in InnateDB. Organism: Homo sapiens.

MAPK3 physically associates with IL4 promoter (physical association; IL4 DNA). chromatin immunoprecipitation assay, CD4-positive, alpha-beta T cell, umbilical cord, PMID 21989417